Opportunities for targeting OATP/Oatp isoforms to optimize CNS drug delivery
Targeted Drug Delivery to Treat Pain and Cerebral Hypoxia. Patrick T. Ronaldson, et al. Pharmacol Rev. 2013 Jan;65(1):291-314. PMC3565919, Fig. 5

Opportunities for targeting OATP/Oatp isoforms to optimize CNS drug delivery. Results from our recent studies demonstrate that targeting Oatp transporters during pathophysiological stress can modify CNS drug delivery. Oatp1a4 facilitates brain delivery of drugs that may exhibit efficacy in treatment of peripheral inflammatory pain or cerebral hypoxia, such as statins and opioid peptide analgesics. The TGF-β signaling pathway enables control of Oatp isoforms by targeting TGF-β receptors (i.e., ALK5) with small-molecule therapeutics such as SB431542. Additionally, nuclear receptors (e.g., PXR, CAR) offer another potential opportunity to control Oatp-mediated drug delivery by the use of a small-molecule therapeutic such as dexamethasone or acetaminophen. In this scenario, a PXR or CAR ligand binds to the nuclear receptor in the cytoplasm, triggers movement of the nuclear receptor–ligand complex to the nucleus, and thereby increases Oatp expression by enhancing transcription of an Slco gene. Although P-gp is also a critical determinant of CNS drug delivery, caution must be exercised when targeting this transporter to enable greater uptake of therapeutic agents into brain parenchyma. This warning arises from evidence obtained from several laboratories, including our own, that has shown that enhanced brain delivery of drugs can lead to CNS toxicity and unexpected adverse drug reactions.

Candidate Homo sapiens genes, from OCR of the figure and alias matching: TGFB2, TGFB1, TGFBR1, TGFB3, NR1I2
